Enzyme: BMPR1A
Organism: Homo sapiens
Modification: phosphorylation
Protein name: Bone morphogenetic protein receptor type-1A

Substrates and sites (the sources may list a subunit or partner of the modifying enzyme):
- FAM83G: Ser610 [REACH, SIGNOR, Sparser; PMID 24554596]; Ser614 [REACH, SIGNOR, Sparser; PMID 24554596]; Ser616 [REACH, RLIMS-P, SIGNOR, Sparser; PMID 24554596]
- SMAD1: Ser462 [KEA; PMID 9136927]; Ser463 [KEA, SIGNOR; PMID 9136927]; Ser465 [BEL-Large-Corpus, KEA, SIGNOR; PMID 9136927, 11792802]